RHEA:42160: acyl-CoA 5-desaturase

Enzyme classification: EC 1.14.19.37, acyl-CoA 5-desaturase
Equation: (11Z,14Z)-eicosadienoyl-CoA + AH2 + O2 = (5Z,11Z,14Z)-eicosatrienoyl-CoA + A + 2 H2O
Participants:
- (11Z,14Z)-eicosadienoyl-CoA [(11Z,14Z)-icosadienoyl-CoA(4−)]: CHEBI:76410; formula C41H66N7O17P3S, charge -4; SMILES CCCCC/C=C\C/C=C\CCCCCCCCCC(=O)SCCNC(=O)CCNC(=O)[C@H](O)C(C)(C)COP(=O)([O-])OP(=O)([O-])OC[C@H]1O[C@@H](n2cnc3c(N)ncnc32)[C@H](O)[C@@H]1OP(=O)([O-])[O-]
- AH2 [hydrogen donor]: CHEBI:17499; formula H2R, charge 0; SMILES [H]*[H]
- O2 [dioxygen]: CHEBI:15379; formula O2, charge 0; SMILES O=O
- (5Z,11Z,14Z)-eicosatrienoyl-CoA [(5Z,11Z,14Z)-icosatrienoyl-CoA(4−)]: CHEBI:78663; formula C41H64N7O17P3S, charge -4; SMILES CCCCC/C=C\C/C=C\CCCC/C=C\CCCC(=O)SCCNC(=O)CCNC(=O)[C@H](O)C(C)(C)COP(=O)([O-])OP(=O)([O-])OC[C@H]1O[C@@H](n2cnc3c(N)ncnc32)[C@H](O)[C@@H]1OP(=O)([O-])[O-]
- A [hydrogen acceptor]: CHEBI:13193; formula R, charge 0; SMILES *
- 2 x H2O [water]: CHEBI:15377; formula H2O, charge 0; SMILES O
Reaction SMILES (left to right): CCCCC/C=C\C/C=C\CCCCCCCCCC(=O)SCCNC(=O)CCNC(=O)[C@H](O)C(C)(C)COP(=O)([O-])OP(=O)([O-])OC[C@H]1O[C@@H](N2C=NC3=C2N=CN=C3N)[C@H](O)[C@@H]1OP(=O)([O-])[O-].[H]*[H].O=O>>CCCCC/C=C\C/C=C\CCCC/C=C\CCCC(=O)SCCNC(=O)CCNC(=O)[C@H](O)C(C)(C)COP(=O)([O-])OP(=O)([O-])OC[C@H]1O[C@@H](N2C=NC3=C2N=CN=C3N)[C@H](O)[C@@H]1OP(=O)([O-])[O-].*.[H]O[H].[H]O[H]
Status: approved, chemically balanced.
Cross-references: KEGG R11057
General form of 1 reaction(s):
- (11Z,14Z)-eicosadienoyl-CoA + 2 Fe(II)-[cytochrome b5] + O2 + 2 H(+) = (5Z,11Z,14Z)-eicosatrienoyl-CoA + 2 Fe(III)-[cytochrome b5] + 2 H2O (RHEA:46524)

Enzymes curated in Swiss-Prot (2 proteins, 1 organisms):
- Anemone leveillei (Windflower): AL10, Acyl-CoA C20 Delta5-desaturase (P0DOW2; experimental; PMID:17384161); AL21, Acyl-CoA 5-desaturase AL21 (P0DOW3; experimental; PMID:17384161)

Literature: PMID:17384161, PMID:9917342
